Anaplerotic Reactions in Escherichia coli O55:H7 str. CB9615
Subsystem of iG2583_1286, a genome-scale metabolic model of Escherichia coli O55:H7 str. CB9615. It holds 8 reactions and 10 genes.

reaction | equation | compartment | EC | gene rule | PMID
Isocitrate lyase | Isocitrate → Glyoxylate + Succinate | cytosol | 4.1.3.1 | aceA | -
Malate synthase | Acetyl-CoA + Glyoxylate + H2O → Coenzyme A + H+ + L-Malate | cytosol | 2.3.3.9 | aceB or glcB | -
Malic enzyme (NAD) | L-Malate + Nicotinamide adenine dinucleotide → CO2 + Nicotinamide adenine dinucleotide - reduced + Pyruvate | cytosol | 1.1.1.38, 1.1.1.39 | maeA | -
Malic enzyme (NADP) | L-Malate + Nicotinamide adenine dinucleotide phosphate → CO2 + Nicotinamide adenine dinucleotide phosphate - reduced + Pyruvate | cytosol | 1.1.1.40 | maeB | -
Inorganic diphosphatase | H2O + Diphosphate → H+ + 2 Phosphate | cytosol | 3.6.1.1 | surE or ppa or ppx | -
Inorganic triphosphatase | H2O + Inorganic triphosphate → H+ + Phosphate + Diphosphate | cytosol | 3.6.1.25 | ppx or surE | -
Phosphoenolpyruvate carboxylase | CO2 + H2O + Phosphoenolpyruvate → H+ + Oxaloacetate + Phosphate | cytosol | 4.1.1.31 | ppc | -
Phosphoenolpyruvate carboxykinase | ATP + Oxaloacetate → ADP + CO2 + Phosphoenolpyruvate | cytosol | 4.1.1.49 | pck | -

Genes: aceA, aceB, glcB, maeA, maeB, surE, ppa, ppx, ppc, pck